MNXR119429: caffeoylglucose 3-methyltransferase

Reaction: S-adenosyl-L-homocysteine + 1-O-[(E)-feruloyl]-beta-D-glucose + H(+) = S-adenosyl-L-methionine + 1-O-[(E)-caffeoyl]-beta-D-glucose
Mass and charge balanced.
Compounds:
- S-adenosyl-L-homocysteine (MNXM1102167; chebi:57856), C14H20N6O5S, charge 0, SMILES NC1=NC=NC2=C1N=CN2[C@@H]1O[C@H](CSCC[C@H]([NH3+])C(=O)[O-])[C@@H](O)[C@H]1O
- 1-O-[(E)-feruloyl]-beta-D-glucose (MNXM13920; chebi:81321), C16H20O9, charge 0, SMILES COC1=CC(/C=C/C(=O)O[C@@H]2O[C@H](CO)[C@@H](O)[C@H](O)[C@H]2O)=CC=C1O
- H(+) (MNXM1; mnx:PROTON), H, charge 1, SMILES [H+]
- S-adenosyl-L-methionine (MNXM1363767; chebi:59789), C15H23N6O5S, charge 1, SMILES C[S+](CC[C@H]([NH3+])C(=O)[O-])C[C@H]1O[C@@H](N2C=NC3=C2N=CN=C3N)[C@H](O)[C@@H]1O
- 1-O-[(E)-caffeoyl]-beta-D-glucose (MNXM32738; chebi:614), C15H18O9, charge 0, SMILES O=C(/C=C/C1=CC(O)=C(O)C=C1)O[C@@H]1O[C@H](CO)[C@@H](O)[C@H](O)[C@H]1O
EC numbers: 2.1.1

The same reaction in each source database:
- MetaCyc RXN-15537 (caffeoylglucose 3-methyltransferase): S-adenosyl-L-methionine + 1-O-caffeoyl-beta-D-glucose => 1-O-feruloyl-beta-D-glucose + S-adenosyl-L-homocysteine + H+
- ModelSEED rxn47918 (caffeoylglucose 3-methyltransferase): S-Adenosyl-L-methionine + 1-Caffeoyl-beta-D-glucose = S-Adenosyl-homocysteine + H+ + 1-Feruloyl-D-glucose
